Curated chemical-gene interactions, Comparative Toxicogenomics Database
Organism: Homo sapiens

The compound results in decreased expression of mRNA:
- AKR1C1, ALDH3A1, ALYREF, ANKRD52, ATF4, AVEN, CDKN1C, CPT1A, CUL4B, EEF1A1, EEF1A1P13, EEF1A1P5, FOXP4, GSK3A, HLA-A, HMGA2, IER3, KRT16, KRT5, LAMA5, MCAM, TMT1A, MLLT1, MT2A, MT-RNR1, MT-RNR2, MTRNR2L1, MTRNR2L12, MTRNR2L8, NACC1, MT-ND3, NIBAN2, RNF44, RPL24, RPL27A, RPL28, RPL30, RPL37A, RPL39, RPL5, RPL7A, RPLP2, RPS12, RPS15A, RPS21, RPS29, RPSA, RPSA2, S100A13, S100A8, SF3A2, SNHG1, SNHG29, SNHG8, TIMP2, TPT1, TUBA1C, VEGFB, ZBED6, ZFAS1 (PMID 38568856)
- NDC80, PAH (PMID 22579512)

The compound results in increased expression of mRNA:
- ALDH3A1, CYP1A1, CYP1B1, GSTA1 (PMID 32890658)
- IER3, LGALS1, RHOC, TIMP1 (PMID 22579512)
- GNAS, GSDMB, LAMA3 (PMID 38568856)
- IL6, TNF (PMID 32856796)
- CXCL8 (PMID 18434080)
- CYP2B6 (PMID 31181217)
- IGHE (PMID 9070347)

The compound results in increased expression of protein:
- CASP3, CCND1, CDK2, CYP19A1 (PMID 28803881)
- CAT, GSR, SOD2 (PMID 20238386)
- IL6, TNF (PMID 32856796)
- EGR1 (PMID 15342960)
- ICAM1 (PMID 22313677)
- IGHE (PMID 9070347)

The compound results in increased activity of protein:
- AHR (PMID 17665671)
- CAT (PMID 32856796)
- NR1I3 (PMID 28927721)

The compound affects the expression of protein:
- ACP2, BAX (PMID 28803881)

The compound results in decreased expression of protein:
- CCNA2 (PMID 28803881)

The compound binds to protein:
- CYP2A13 (PMID 27137136)

The compound analog binds to protein:
- ESR2 (PMID 12672240)

The compound affects the expression of mRNA alternative form:
- IGHE (PMID 9070347)

The compound results in increased cleavage of protein:
- PARP1 (PMID 21132278)

Interactions in context:
- [naphthalene co-treated with anthracene co-treated with the compound co-treated with pyrene] affects the expression of ACP2 protein (PMID 28803881)
- [acenaphthene co-treated with anthracene co-treated with 1,12-benzoperylene co-treated with 1,2,5,6-dibenzanthracene co-treated with fluorene co-treated with naphthalene co-treated with the compound] results in increased activity of AHR protein (PMID 17665671)
- AHR protein affects the reaction [[naphthalene co-treated with the compound co-treated with anthracene co-treated with fluoranthene co-treated with pyrene] results in decreased expression of AR protein] (PMID 30980910)
- AHR protein affects the reaction [[naphthalene co-treated with the compound co-treated with anthracene co-treated with fluoranthene co-treated with pyrene] results in increased expression of ESR1 protein] (PMID 30980910)
- AHRR protein affects the reaction [[naphthalene co-treated with the compound co-treated with anthracene co-treated with fluoranthene co-treated with pyrene] results in decreased expression of AHR protein] (PMID 30980910)
- [naphthalene co-treated with the compound co-treated with anthracene co-treated with fluoranthene co-treated with pyrene] results in decreased expression of AHR protein (PMID 28710019, 30980910)
- [the compound co-treated with naphthalene] inhibits the reaction [Benzo(a)pyrene results in increased activity of AHR protein] (PMID 29502740)
- the compound inhibits the reaction [Benzo(a)pyrene results in increased activity of AHR protein] (PMID 29502740)
- [pyrene co-treated with the compound] inhibits the reaction [Benzo(a)pyrene results in increased activity of AHR protein] (PMID 29502740)
- AHRR protein affects the reaction [[naphthalene co-treated with the compound co-treated with anthracene co-treated with fluoranthene co-treated with pyrene] results in decreased expression of CYP1A1 protein] (PMID 30980910)
- [naphthalene co-treated with the compound co-treated with anthracene co-treated with fluoranthene co-treated with pyrene] results in decreased expression of AHRR protein (PMID 28710019)
- [naphthalene co-treated with the compound co-treated with anthracene co-treated with fluoranthene co-treated with pyrene] results in decreased expression of AR protein (PMID 30980910)
- the compound inhibits the reaction [[6-fluorotestosterone co-treated with Norgestrel] binds to and results in increased activity of AR protein] (PMID 33049310)
- the compound inhibits the reaction [Dihydrotestosterone results in increased activity of AR protein] (PMID 26022396)
- [naphthalene co-treated with the compound co-treated with anthracene co-treated with fluoranthene co-treated with pyrene] affects the expression of ARNT protein (PMID 28710019)
- [naphthalene co-treated with the compound co-treated with anthracene co-treated with fluoranthene co-treated with pyrene] results in decreased expression of ARNT mRNA (PMID 28710019)
- [naphthalene co-treated with the compound co-treated with anthracene co-treated with fluoranthene co-treated with pyrene] results in increased expression of ARNT mRNA (PMID 28710019)
- [naphthalene co-treated with anthracene co-treated with the compound co-treated with pyrene] affects the expression of BAX protein (PMID 28803881)
- [naphthalene co-treated with anthracene co-treated with the compound co-treated with pyrene] results in increased expression of CASP3 protein (PMID 28803881)
- [the compound co-treated with fluorene] results in increased activity of CAT protein (PMID 32856796)
- [naphthalene co-treated with anthracene co-treated with the compound co-treated with pyrene] results in decreased expression of CCNA2 protein (PMID 28803881)
- [naphthalene co-treated with anthracene co-treated with the compound co-treated with pyrene] results in increased expression of CCND1 protein (PMID 28803881)
- [naphthalene co-treated with anthracene co-treated with the compound co-treated with pyrene] results in increased expression of CDK2 protein (PMID 28803881)
- [naphthalene co-treated with the compound co-treated with anthracene co-treated with fluoranthene co-treated with pyrene] affects the expression of COMT mRNA (PMID 28710019)
- [naphthalene co-treated with the compound co-treated with anthracene co-treated with fluoranthene co-treated with pyrene] results in increased expression of and affects the activity of COMT protein (PMID 28710019)
- TNF protein promotes the reaction [the compound results in increased expression of CXCL8 mRNA] (PMID 18434080)
- [naphthalene co-treated with anthracene co-treated with the compound co-treated with pyrene] affects the expression of CYP19A1 protein (PMID 28803881)
- CYP1A1 gene polymorphism results in increased metabolism of the compound (PMID 17035385)
- CYP1A1 protein results in increased metabolism of and results in increased activity of the compound (PMID 19766613)
- CYP1A1 protein results in increased oxidation of the compound (PMID 27137136)
- [CYP1A1 protein results in increased oxidation of the compound] which results in increased abundance of 9-phenanthrol (PMID 27137136)
- GSTM1 gene polymorphism promotes the reaction [CYP1A1 gene polymorphism results in increased metabolism of the compound] (PMID 17035385)
- [naphthalene co-treated with acenaphthene co-treated with 2-methylnaphthalene co-treated with 1-methylnaphthalene co-treated with Fluorine co-treated with the compound] results in increased expression of CYP1A1 mRNA (PMID 38673911)
- [naphthalene co-treated with the compound co-treated with anthracene co-treated with fluoranthene co-treated with pyrene] affects the expression of CYP1A1 mRNA (PMID 28710019)
- [naphthalene co-treated with the compound co-treated with anthracene co-treated with fluoranthene co-treated with pyrene] affects the expression of CYP1A1 protein (PMID 28710019)
- [naphthalene co-treated with the compound co-treated with anthracene co-treated with fluoranthene co-treated with pyrene] results in decreased expression of CYP1A1 protein (PMID 30980910)
- [the compound co-treated with pyrene co-treated with Benzo(a)pyrene co-treated with benzo(k)fluoranthene co-treated with dibenzo(a,l)pyrene co-treated with benzo(b)fluoranthene] results in increased expression of CYP1A1 mRNA (PMID 15566942)
- CYP1A2 protein results in increased metabolism of and results in increased activity of the compound (PMID 19766613)
- CYP1A2 protein results in increased oxidation of the compound (PMID 27137136)
- [CYP1A2 protein results in increased oxidation of the compound] which results in increased abundance of 9-phenanthrol (PMID 27137136)
- CYP1B1 gene polymorphism results in decreased metabolism of the compound (PMID 17035385)
- CYP1B1 protein results in increased metabolism of and results in increased activity of the compound (PMID 19766613)
- CYP1B1 protein results in increased oxidation of the compound (PMID 27137136)
- [CYP1B1 protein results in increased oxidation of the compound] which results in increased abundance of 9-phenanthrol (PMID 27137136)
- [naphthalene co-treated with acenaphthene co-treated with 2-methylnaphthalene co-treated with 1-methylnaphthalene co-treated with Fluorine co-treated with the compound] results in increased expression of CYP1B1 mRNA (PMID 38673911)
- the compound binds to and results in decreased activity of CYP1B1 protein (PMID 19563207)
- [the compound co-treated with pyrene co-treated with Benzo(a)pyrene co-treated with benzo(k)fluoranthene co-treated with dibenzo(a,l)pyrene co-treated with benzo(b)fluoranthene] results in increased expression of CYP1B1 mRNA (PMID 15566942)
- CYP2A13 protein results in increased oxidation of the compound (PMID 27137136)
- [CYP2A13 protein results in increased oxidation of the compound] which results in increased abundance of 9-phenanthrol (PMID 27137136)
- CYP2D6 protein results in increased metabolism of the compound (PMID 9429232)
- CYP2E1 protein results in increased metabolism of and results in increased activity of the compound (PMID 19766613)
- [naphthalene co-treated with the compound co-treated with anthracene co-treated with fluoranthene co-treated with pyrene] results in increased expression of ESR1 protein (PMID 30980910)
- the compound analog binds to and results in decreased activity of ESR1 protein (PMID 12672240)
- the compound binds to and results in increased activity of ESR1 protein (PMID 33049310)
- [naphthalene co-treated with acenaphthene co-treated with 2-methylnaphthalene co-treated with 1-methylnaphthalene co-treated with Fluorine co-treated with the compound] results in decreased expression of GSTA mRNA (PMID 38673911)
- GSTM1 protein affects the metabolism of the compound (PMID 22674470)
- [fluorene co-treated with the compound] results in increased expression of IL6 mRNA (PMID 32856796)
- [fluorene co-treated with the compound] results in increased expression of IL6 protein (PMID 32856796)
- [naphthalene co-treated with the compound co-treated with anthracene co-treated with fluoranthene co-treated with pyrene] results in increased expression of NFKB2 protein (PMID 30980910)
- the compound binds to and results in increased activity of NR1I2 protein (PMID 33049310)
- the compound inhibits the reaction [16 alpha-ethyl-21-hydroxy-19-nor-4-pregnene-3,20-dione results in increased activity of PGR protein] (PMID 26022396)
- [fluorene co-treated with the compound] results in increased expression of TNF mRNA (PMID 32856796)
- [fluorene co-treated with the compound] results in increased expression of TNF protein (PMID 32856796)
- [the compound co-treated with pyrene co-treated with Benzo(a)pyrene co-treated with benzo(k)fluoranthene co-treated with dibenzo(a,l)pyrene co-treated with benzo(b)fluoranthene] results in increased expression of UGT1A6 mRNA (PMID 15566942)
- [the compound co-treated with pyrene co-treated with Benzo(a)pyrene co-treated with benzo(k)fluoranthene co-treated with dibenzo(a,l)pyrene co-treated with benzo(b)fluoranthene] results in increased expression of UGT1A7 mRNA (PMID 15566942)

Effects on cell and tissue processes:
- [naphthalene co-treated with the compound co-treated with anthracene co-treated with fluoranthene co-treated with pyrene] results in increased acid phosphatase activity, in Granulosa Cells, Cell Line, Transformed (PMID 28710019)
- [naphthalene co-treated with the compound co-treated with anthracene co-treated with fluoranthene co-treated with pyrene] results in increased acid phosphatase activity, in Granulosa Cells, Cell Line, Tumor (PMID 28710019)
- [Benzo(a)pyrene co-treated with naphthalene co-treated with the compound] results in increased cell death, in Hep G2 Cells (PMID 29502740)
- [Benzo(a)pyrene co-treated with naphthalene co-treated with pyrene co-treated with the compound] results in increased cell death, in Hep G2 Cells (PMID 29502740)
- [Benzo(a)pyrene co-treated with the compound] results in increased cell death, in Hep G2 Cells (PMID 29502740)
- [naphthalene co-treated with the compound co-treated with anthracene co-treated with fluoranthene co-treated with pyrene] results in increased cell population proliferation, in Granulosa Cells, Cell Line, Transformed (PMID 28710019)
- the compound results in decreased cell redox homeostasis, in Neutrophils, Cells, Cultured (PMID 20238386)
- [the compound results in decreased cell redox homeostasis] which results in decreased abundance of Sulfhydryl Compounds, in Neutrophils, Cells, Cultured (PMID 20238386)
- [the compound co-treated with fluoranthene co-treated with pyrene] results in decreased cellular metabolic process, in Human Umbilical Vein Endothelial Cells (PMID 33359405)
- [the compound co-treated with fluorene] results in decreased cellular metabolic process, in A549 Cells (PMID 32856796)
- the compound results in decreased cellular metabolic process, in A549 Cells (PMID 32856796)
- Plant Extracts inhibits the reaction [[the compound co-treated with fluoranthene co-treated with pyrene] results in decreased cellular metabolic process], in Human Umbilical Vein Endothelial Cells (PMID 33359405)
- the compound results in increased glutathione metabolic process, in Alveolar Epithelial Cells, Cell Line (PMID 29526570)
- [the compound results in increased glutathione metabolic process] which results in decreased abundance of Glutathione, in Alveolar Epithelial Cells, Cell Line (PMID 29526570)
- the compound affects lipid catabolic process, in A549 Cells (PMID 32856796)
- [the compound affects lipid catabolic process] which results in increased abundance of Malondialdehyde, in A549 Cells (PMID 32856796)
- the compound results in increased lipid oxidation, in Neutrophils, Cells, Cultured (PMID 20238386)
- [the compound results in increased lipid oxidation] which results in increased abundance of Malondialdehyde, in Neutrophils, Cells, Cultured (PMID 20238386)
- [the compound co-treated with naphthalene] inhibits the reaction [Benzo(a)pyrene results in increased micronucleus organization], in Hep G2 Cells (PMID 29502740)
- the compound inhibits the reaction [Benzo(a)pyrene results in increased micronucleus organization], in Hep G2 Cells (PMID 29502740)
- the compound results in increased negative regulation of cell population proliferation, in Alveolar Epithelial Cells, Cell Line (PMID 29526570)
- the compound results in increased negative regulation of DNA-binding transcription factor activity, in Osteoblasts, Cell Line, Tumor (PMID 26022396)
- [the compound results in increased negative regulation of DNA-binding transcription factor activity] which results in decreased susceptibility to Dihydrotestosterone, in Osteoblasts, Cell Line, Tumor (PMID 26022396)
- [naphthalene co-treated with anthracene co-treated with the compound co-treated with pyrene] results in increased negative regulation of estradiol secretion, in Placenta, Cell Line, Tumor (PMID 28803881)
- the compound results in increased negative regulation of neutrophil mediated killing of fungus, in Neutrophils, Cells, Cultured (PMID 20238386)
- the compound results in increased negative regulation of phagocytosis, in Neutrophils, Cells, Cultured (PMID 20238386)
- the compound results in increased negative regulation of progesterone secretion, in Placenta, Cell Line, Tumor (PMID 28803881)
- the compound results in increased negative regulation of superoxide dismutase activity, in Alveolar Epithelial Cells, Cell Line (PMID 29526570)
- the compound results in increased positive regulation of cell death, in Neutrophils, Cells, Cultured (PMID 20238386)
- [naphthalene co-treated with anthracene co-treated with the compound co-treated with pyrene] affects positive regulation of cellular metabolic process, in Placenta, Cell Line, Tumor (PMID 28803881)
- the compound results in increased positive regulation of cellular metabolic process, in Placenta, Cell Line, Tumor (PMID 28803881)
- the compound results in increased positive regulation of cytosolic calcium ion concentration, in Neutrophils, Cells, Cultured (PMID 20238386)
- the compound results in increased positive regulation of execution phase of apoptosis, in Alveolar Epithelial Cells, Cell Line (PMID 29526570)
- the compound results in increased positive regulation of glutathione peroxidase activity, in Neutrophils, Cells, Cultured (PMID 20238386)
- the compound inhibits the reaction [Tetradecanoylphorbol Acetate results in increased positive regulation of hydrogen peroxide biosynthetic process], in Neutrophils, Cells, Cultured (PMID 20238386)
- the compound results in increased positive regulation of nitric oxide biosynthetic process, in Neutrophils, Cells, Cultured (PMID 20238386)
- the compound results in increased positive regulation of reactive oxygen species biosynthetic process, in Alveolar Epithelial Cells, Cell Line (PMID 29526570)
- the compound inhibits the reaction [Tetradecanoylphorbol Acetate results in increased positive regulation of superoxide anion generation], in Neutrophils, Cells, Cultured (PMID 20238386)
- the compound results in increased positive regulation of superoxide dismutase activity, in Neutrophils, Cells, Cultured (PMID 20238386)
- the compound results in decreased progesterone receptor signaling pathway, in Osteoblasts, Cell Line, Tumor (PMID 26022396)
- [the compound results in decreased progesterone receptor signaling pathway] which results in decreased susceptibility to 16 alpha-ethyl-21-hydroxy-19-nor-4-pregnene-3,20-dione, in Osteoblasts, Cell Line, Tumor (PMID 26022396)
- the compound results in decreased protein oxidation, in Neutrophils, Cells, Cultured (PMID 20238386)
- fluorene promotes the reaction [[the compound affects reactive oxygen species metabolic process] which results in increased abundance of Reactive Oxygen Species], in A549 Cells, Intracellular Space (PMID 32856796)
- the compound affects reactive oxygen species metabolic process, in A549 Cells, Intracellular Space (PMID 32856796)
- [the compound affects reactive oxygen species metabolic process] which results in increased abundance of Reactive Oxygen Species, in A549 Cells, Intracellular Space (PMID 32856796)
- the compound promotes the reaction [[fluorene affects reactive oxygen species metabolic process] which results in increased abundance of Reactive Oxygen Species], in A549 Cells, Intracellular Space (PMID 32856796)
- the compound results in increased reactive oxygen species metabolic process, in Bronchi, Epithelial Cells, Cell Line (PMID 12730081)
- [fluorene co-treated with the compound] results in increased superoxide dismutase activity, in A549 Cells (PMID 32856796)
- the compound results in increased superoxide dismutase activity, in A549 Cells (PMID 32856796)

Compound: phenanthrene (MeSH C031181)
